Pathway figure: AKT suppresses the HR pathway and activates the NHEJ pathway via many mechanisms
Paper: Role of AKT signaling in DNA repair and clinical response to cancer therapy. Qun Liu, et al. Neuro Oncol. 2014 Oct;16(10):1313-1323. PMC4165418, F4
Automatic matches of the figure's words to Homo sapiens gene names (unchecked): ATM, RNF8, MDC1, BRCA1, EXO1, RAD51

Caption: AKT suppresses the HR pathway and activates the NHEJ pathway via many mechanisms. AKT can phosphorylate Brca1 and induce its cytoplasmic translocation. Brca1 inhibits the interaction of 53BP1 and methylated histone, which is important for NHEJ pathway choice. AKT also inhibits many other essential components of the HR pathway including rad51 and CtIP. AKT can directly phosphorylate and activate DNA-PK. Activated AKT forms a complex with DNA-PK and stimulates the autophosphorylation of DNA-PK.
